A compound

Properties
Formula: C100H182N2O38P2
Exact mass: 2081.1846
Mol weight: 2082.45

Reactions
Hexadecenoyl-[acyl-carrier protein] + KDO2-lipid IVA <=> this compound + Acyl-carrier protein (R10906, EC 2.3.1.242)
Tetradecanoyl-[acp] + this compound <=> Palmitoleoyl-myristoyl-KDO2-lipid A + Acyl-carrier protein (R12197, EC 2.3.1.243)

Pathways
Lipopolysaccharide biosynthesis (map00540)

Classification
Lipids > SL  Saccharolipids > SL02 Acylaminosugar glycans

This compound is (9Z)-Hexadec-9-enoyl-KDO2-lipid IV(A).
KEGG compound C20933
Also called: Palmitoleoyl-KDO2-lipid IV(A); (9Z)-Hexadec-9-enoyl-KDO2-lipid IVA

Cross-references
PubChem: 254741395
